MNXR175427: long-chain enoyl coenzyme A hydratase

Reaction: TRANS-D2-ENOYL-COA (MNXM683727) + H2O (WATER) = a 4-saturated-(3S)-3-hydroxyacyl-CoA (MNXM729188)
Not balanced or not checked.
EC numbers: 4.2.1.150 (short-chain-enoyl-CoA hydratase); 4.2.1.17 (enoyl-CoA hydratase); 4.2.1.74 (medium-chain-enoyl-CoA hydratase)

The same reaction in each source database:
- ModelSEED rxn19657 (long-chain enoyl coenzyme A hydratase; (3S)-3-hydroxyacyl-CoA hydro-lyase; 2-enoyl-CoA hydratase; 2-octenoyl coenzyme A hydrase; D-3-hydroxyacyl-CoA dehydratase; ECH; Enoyl hydrase; Enoyl-CoA hydratase; LONG-CHAIN-ENOYL-COA-HYDRATASE-RXN.c; Unsaturated acyl-CoA hydratase; acyl coenzyme A hydrase; beta-hydroxyacid dehydrase; beta-hydroxyacyl-CoA dehydrase; crotonase; crotonyl hydrase; enol-CoA hydratase; enoyl coenzyme A hydrase (D); enoyl coenzyme A hydrase (L); enoyl coenzyme A hydratase; enoyl hydrase; enoyl-CoA hydratase; hydratase, enoyl coenzyme A; long-chain-(3S)-3-hydroxyacyl-CoA hydro-lyase; long-chain-enoyl-CoA hydratase; probable enoyl CoA-hydratase/isomerase; probable enoyl-CoA hydratase/isomerase; short chain enoyl coenzyme A hydratase; short-chain enoyl-CoA hydratase; trans-2-enoyl-CoA hydratase; unsaturated acyl-CoA hydratase): L-3-HYDROXYACYL-COA = H2O + TRANS-D2-ENOYL-COA
- ModelSEED rxn19660 (2-octenoyl coenzyme A hydrase; (3S)-3-hydroxyacyl-CoA hydro-lyase; 2-enoyl-CoA hydratase; D-3-hydroxyacyl-CoA dehydratase; ECH; ENOYL-COA-HYDRAT-RXN.x; Enoyl hydrase; Enoyl-CoA hydratase; Unsaturated acyl-CoA hydratase; acyl coenzyme A hydrase; beta-hydroxyacid dehydrase; beta-hydroxyacyl-CoA dehydrase; crotonase; crotonyl hydrase; enol-CoA hydratase; enoyl coenzyme A hydrase (D); enoyl coenzyme A hydrase (L); enoyl coenzyme A hydratase; enoyl hydrase; enoyl-CoA hydratase; hydratase, enoyl coenzyme A; long-chain enoyl coenzyme A hydratase; long-chain-(3S)-3-hydroxyacyl-CoA hydro-lyase; long-chain-enoyl-CoA hydratase; probable enoyl CoA-hydratase/isomerase; probable enoyl-CoA hydratase/isomerase; short chain enoyl coenzyme A hydratase; short-chain enoyl-CoA hydratase; trans-2-enoyl-CoA hydratase; unsaturated acyl-CoA hydratase): L-3-HYDROXYACYL-COA = H2O + TRANS-D2-ENOYL-COA
- ModelSEED rxn27846 (probable enoyl-CoA hydratase/isomerase; (3S)-3-hydroxyacyl-CoA hydro-lyase; 2-enoyl-CoA hydratase; 2-octenoyl coenzyme A hydrase; D-3-hydroxyacyl-CoA dehydratase; ECH; ENOYL-COA-HYDRAT-RXN.m; Enoyl hydrase; Enoyl-CoA hydratase; Unsaturated acyl-CoA hydratase; acyl coenzyme A hydrase; beta-hydroxyacid dehydrase; beta-hydroxyacyl-CoA dehydrase; crotonase; crotonyl hydrase; enol-CoA hydratase; enoyl coenzyme A hydrase (D); enoyl coenzyme A hydrase (L); enoyl coenzyme A hydratase; enoyl hydrase; enoyl-CoA hydratase; hydratase, enoyl coenzyme A; long-chain enoyl coenzyme A hydratase; long-chain-(3S)-3-hydroxyacyl-CoA hydro-lyase; long-chain-enoyl-CoA hydratase; probable enoyl CoA-hydratase/isomerase; short chain enoyl coenzyme A hydratase; short-chain enoyl-CoA hydratase; trans-2-enoyl-CoA hydratase; unsaturated acyl-CoA hydratase): H2O + TRANS-D2-ENOYL-COA = L-3-HYDROXYACYL-COA
- ModelSEED rxn37678 (probable enoyl-CoA hydratase/isomerase; (3S)-3-hydroxyacyl-CoA hydro-lyase; 2-enoyl-CoA hydratase; 2-octenoyl coenzyme A hydrase; D-3-hydroxyacyl-CoA dehydratase; ECH; ENOYL-COA-HYDRAT-RXN.r; Enoyl hydrase; Enoyl-CoA hydratase; Unsaturated acyl-CoA hydratase; acyl coenzyme A hydrase; beta-hydroxyacid dehydrase; beta-hydroxyacyl-CoA dehydrase; crotonase; crotonyl hydrase; enol-CoA hydratase; enoyl coenzyme A hydrase (D); enoyl coenzyme A hydrase (L); enoyl coenzyme A hydratase; enoyl hydrase; enoyl-CoA hydratase; hydratase, enoyl coenzyme A; long-chain enoyl coenzyme A hydratase; long-chain-(3S)-3-hydroxyacyl-CoA hydro-lyase; long-chain-enoyl-CoA hydratase; probable enoyl CoA-hydratase/isomerase; short chain enoyl coenzyme A hydratase; short-chain enoyl-CoA hydratase; trans-2-enoyl-CoA hydratase; unsaturated acyl-CoA hydratase): L-3-HYDROXYACYL-COA = H2O + TRANS-D2-ENOYL-COA
